MPST (Homo sapiens): relations recorded in Comparative Toxicogenomics Database
This database curates links between chemicals and genes. Its gene-to-gene pairs are inferred by rule, often only because both genes are linked to the same chemical, so the cited papers may not show a direct effect.

MPST has its state changed by OGA.
MPST is affected by 2,2',4,4'-Tetrabromodiphenyl ether [PMID 31675489]; 2,4,6-tribromophenol [PMID 31675489]; 2,4-dibromophenyl 2,4,6-tribromophenyl ether [PMID 31675489]; 3,3',5,5'-tetrabromobisphenol A [PMID 31675489]; Aflatoxin B2 alpha [PMID 30157460]; Bisphenol B [PMID 34186270]; FR900359 [PMID 37730182]; N(alpha)-methyl-L-tryptophan [PMID 31054353]; N-methyl-4-phenylpyridinium [PMID 24806433, 24810058]; Selenium [PMID 19244175]; Vitamin E [PMID 19244175]; acrolein [PMID 32699268, 32845096]; aflatoxin B1 [PMID 20106945, 22100608, 27153756, 30157460]; all-trans-retinoic acid [PMID 33167477]; alpha-pinene [PMID 32699268]; benzo[a]pyrene [PMID 20106945, 27195522, 32234424]; bisphenol A [PMID 30903817, 31675489, 32145629, 37567409]; cadmium dichloride [PMID 24527689]; cisplatin [PMID 27392435]; copper(II) sulfate [PMID 19549813]; decabromodiphenyl ether [PMID 31675489]; doxorubicin [PMID 29803840]; enzyme inhibitor [PMID 23301498]; hydralazine [PMID 17183730]; irinotecan [PMID 20185912].
MPST is affected by ivermectin [PMID 32959892]; ozone [PMID 32699268, 32845096]; paracetamol [PMID 21420995]; perfluorooctanoic acid [PMID 26879310]; rotenone [PMID 29955902]; testosterone [PMID 33359661]; valproic acid [PMID 17183730]; volatile organic compound [PMID 32699268].